PSPN: pathway-derived functional interactions
Reactome functional interaction network. Organism: Homo sapiens.

- PSPN acts on [catalysis] HRAS, KRAS, NRAS.
- PSPN is functionally linked, without direction, to [same complex, shared input] DOK1, DOK2, DOK4, DOK5, DOK6, FRS2, GAB1, GAB2, GFRA1, GFRA4, GRB10, GRB2, GRB7, IRS2, MAPK7, NCAM1, PDLIM7, PIK3CA, PIK3CB, PIK3CD, PIK3R1, PLCG1, PRKCA, PTPN11, RAP1GAP, RET, SHANK3, SHC1, SHC3, SOS1, SRC.